Reaction: N-acetylanthranilate (MNXM1939) + carbon monoxide(1+) (MNXM726638) = 3-hydroxy-2-methyl-1H-quinolin-4-one (MNXM3169) + O2 (MNXM735438)
Mass and charge balanced.
Compounds:
- N-acetylanthranilate (MNXM1939; chebi:16803), C9H8NO3, charge -1, SMILES CC(=O)NC1=CC=CC=C1C(=O)[O-]
- carbon monoxide(1+) (MNXM726638; chebi:58072), CHO, charge 1, SMILES [H]C#[O+]
- 3-hydroxy-2-methyl-1H-quinolin-4-one (MNXM3169; chebi:29216), C10H9NO2, charge 0, SMILES CC1=C(O)C(=O)C2=C(C=CC=C2)N1
- O2 (MNXM735438; chebi:15379), O2, charge 0, SMILES O=O

The same reaction in each source database:
- ModelSEED: O2 + 2-Methylquinoline-3,4-diol = CO + N-Acetylanthranilate
- ModelSEED: O2 + 3-Hydroxy-2-methyl-1H-quinolin-4-one = CO + N-Acetylanthranilate

Names: 2-methylquinoline-3,4-diol 2,4-dioxygenase (carbon monoxide-forming); (1H)-3-hydroxy-4-oxoquinaldine 2,4-dioxygenase; 2-Methylquinoline-3,4-diol 2,4-dioxygenase (carbon monoxide-forming); 3-hydroxy-2-methyl-1H-quinolin-4-one 2,4-dioxygenase (CO-forming); 3-hydroxy-2-methylquinolin-4-one 2,4-dioxygenase; R05155
EC numbers: 1.13.11.48 (3-hydroxy-2-methylquinolin-4-one 2,4-dioxygenase)
Source identifiers: ModelSEED rxn03495, ModelSEED rxn03986
MetaNetX MNXR149157
